Type: protein
Organism: Homo sapiens

Targets:
1. [this protein] up-regulates the activity of PMP22 by binding. PMID 16436605
2. [this protein] is a component of A6/b1 integrin (complex). PMID 16988024
3. [this protein] is a component of A6/b4 integrin (complex). PMID 16988024

Regulator: ITGA6
Identifier: P23229
Protein name: Integrin alpha-6